Ligand: tryptanthrin 5i
Type: synthetic organic

Targets:
indoleamine 2,3-dioxygenase 1 [IDO1] (inhibitor, inhibition; pIC50 7.0; human; PMID 27475108)
indoleamine 2,3-dioxygenase 1 [IDO1] (inhibitor, inhibition; pKi 7.3; human; PMID 27475108)
indoleamine 2,3-dioxygenase 2 [IDO2] (inhibitor, inhibition; pKi 6.0; human; PMID 27475108)
indoleamine 2,3-dioxygenase 2 [IDO2] (inhibitor, inhibition; pIC50 6.3; human; PMID 27475108)
indoleamine 2,3-dioxygenase 2 [IDO2] (inhibitor, inhibition; pIC50 5.7; human; PMID 27475108)